Reaction: 2 nitric oxide + NADP(+) + 2 L-citrulline + 2 H2O = H(+) + 2 N(5)-[(Z)-amino(hydroxyimino)methyl]ornithine + 2 O2 + NADPH
Mass and charge balanced.
Compounds:
- nitric oxide (MNXM1107902; chebi:16480), NO, charge 0, SMILES [N]=O
- NADP(+) (MNXM5; chebi:58349), C21H25N7O17P3, charge -3, SMILES NC(=O)C1=CC=C[N+]([C@@H]2O[C@H](COP(=O)([O-])OP(=O)([O-])OC[C@H]3O[C@@H](N4C=NC5=C4N=CN=C5N)[C@H](OP(=O)([O-])[O-])[C@@H]3O)[C@@H](O)[C@H]2O)=C1
- L-citrulline (MNXM732471; chebi:57743), C6H13N3O3, charge 0, SMILES NC(=O)NCCC[C@H]([NH3+])C(=O)[O-]
- H2O (WATER; mnx:WATER), H2O, charge 0, SMILES [H]O[H]
- H(+) (MNXM1; mnx:PROTON), H, charge 1, SMILES [H+]
- N(5)-[(Z)-amino(hydroxyimino)methyl]ornithine (MNXM727823; chebi:7101), C6H14N4O3, charge 0, SMILES N/C(=N/O)NCCCC(N)C(=O)O
- O2 (MNXM735438; chebi:15379), O2, charge 0, SMILES O=O
- NADPH (MNXM738702; chebi:57783), C21H26N7O17P3, charge -4, SMILES NC(=O)C1=CN([C@@H]2O[C@H](COP(=O)([O-])OP(=O)([O-])OC[C@H]3O[C@@H](N4C=NC5=C4N=CN=C5N)[C@H](OP(=O)([O-])[O-])[C@@H]3O)[C@@H](O)[C@H]2O)C=CC1

The same reaction in each source database:
- BiGG: 2 L-Citrulline + H+ + 2 H2O H2O + Nicotinamide adenine dinucleotide phosphate + 2 Nitric oxide = Nicotinamide adenine dinucleotide phosphate - reduced + 2 O2 O2 + 2 N-(omega)-Hydroxyarginine
- BiGG: 2 L-Citrulline + 2 H2O H2O + Nicotinamide adenine dinucleotide phosphate + 2 Nitric oxide = H+ + Nicotinamide adenine dinucleotide phosphate - reduced + 2 O2 O2 + 2 N-(omega)-Hydroxyarginine

Names: Nitric Oxide Synthase (NO forming); N-(omega)-Hydroxyarginine,NADPH:oxygen oxidoreductase (nitric-oxide-forming); nitric-oxide synthase (NADPH)
EC numbers: 1.14.13.39 (nitric-oxide synthase (NADPH))
Source identifiers: BiGG NOS2, BiGG NOS2_1
MetaNetX MNXR102007
